A KEGG ortholog group

## Pathways
Human cytomegalovirus infection (map05163)

## Networks
Human cytomegalovirus (HCMV) (nt06167)
HCMV gH to ITGA/B-RhoA signaling pathway (N00394)

## Functional classification
KEGG Orthology (KO) > Brite Hierarchies > Viral protein families > Viral proteins
KEGG Orthology (KO) > Brite Hierarchies > Viral protein families > Viral fusion proteins
Viral proteins > dsDNA viruses > Human cytomegalovirus (Human herpesvirus 5)
Viral fusion proteins > Class III fusion proteins > Herpesviridae
Virus entry [br03220.html] > Viral entry protein - human receptor protein interactions

The ortholog described above: Cytomegalovirus envelope glycoprotein H
KEGG ortholog K22777
Symbol: gH, UL75

## References
Schultz EP et al. Scanning Mutagenesis of Human Cytomegalovirus Glycoprotein gH/gL. J Virol 90:2294-305 (2015) doi:10.1128/JVI.01875-15
